MNXR194668: corrinoid adenosyltransferase EutT

Reaction: oxidized [electron-transfer flavoprotein] (MNXM1090203) + 2 adenosylcob(III)alamin (MNXM1104551) + 2 diphosphate (MNXM11) + 2 phosphate (MNXM9) = reduced [electron-transfer flavoprotein] (MNXM1090204) + 2 Vitamin B12r (MNXM1104738) + 2 ATP (MNXM3) + 2 H2O (WATER)
Not balanced or not checked.
Compounds:
- oxidized [electron-transfer flavoprotein] (MNXM1090203; rheaG:10685)
- adenosylcob(III)alamin (MNXM1104551; chebi:18408), C72H100CoN18O17P, charge 0, SMILES CC1=CC2=C(C=C1C)[N+]1=CN2[C@H]2O[C@H](CO)[C@@H](OP(=O)([O-])O[C@H](C)CNC(=O)CC[C@@]3(C)C4=C(C)C5=[N+]6C(=CC7=[N+]8C(=C(C)C9=[N+]%10[C@@](C)([C@@H]([C@@H]3CC(N)=O)N4[Co-3]168%10C[C@H]1O[C@@H](N3C=NC4=C3N=CN=C4N)[C@H](O)[C@@H]1O)[C@@](C)(CC(N)=O)[C@@H]9CCC(N)=O)[C@@](C)(CC(N)=O)[C@@H]7CCC(N)=O)C(C)(C)[C@@H]5CCC(N)=O)[C@H]2O
- diphosphate (MNXM11; chebi:33019), HO7P2, charge -3, SMILES [H]OP(=O)([O-])OP(=O)([O-])[O-]
- phosphate (MNXM9; chebi:43474), HO4P, charge -2, SMILES [H]OP(=O)([O-])[O-]
- reduced [electron-transfer flavoprotein] (MNXM1090204; rheaG:10686)
- Vitamin B12r (MNXM1104738; seedM:cpd00423), C62H87CoN13O14P, charge -1, SMILES CC1=C(C)C=C2C(=C1)N1C=[N+]2[C@H]2O[C@H](CO)[C@@H](OP(=O)([O-])O[C@H](C)CNC(=O)CC[C@@]3(C)C4=C(C)C5=[N+]6C(=CC7=C(CCC(N)=O)[C@](C)(CC(N)=O)C8=C(C)C9=[N+]%10[C@@](C)([C@@H]([C@@H]3CC(N)=O)N4[Co-3]16%10N78)[C@@](C)(CC(N)=O)[C@@H]9CCC(N)=O)C(C)(C)[C@@H]5CCC(N)=O)[C@H]2O
- ATP (MNXM3; chebi:30616), C10H12N5O13P3, charge -4, SMILES NC1=NC=NC2=C1N=CN2[C@@H]1O[C@H](COP(=O)([O-])OP(=O)([O-])OP(=O)([O-])[O-])[C@@H](O)[C@H]1O
- H2O (WATER; mnx:WATER), H2O, charge 0, SMILES [H]O[H]
EC numbers: 2.5.1.154 (corrinoid adenosyltransferase EutT)

The same reaction in each source database:
- Rhea 66828: 2 cob(II)alamin + reduced [electron-transfer flavoprotein] + 2 ATP + 2 H2O = 2 adenosylcob(III)alamin + oxidized [electron-transfer flavoprotein] + 2 phosphate + 2 diphosphate + 3 H(+)
